Caption: Hypothetical scheme showing separate circuits in basal ganglia (BG) that control saccades in different contexts. (A) In visual 1DR, the immediate initiation of a saccade after cue onset is caused by the cue-induced inhibitory response of “immediate-type” SNr neurons, which leads to a disinhibition of SC saccadic neurons. This is mediated by the direct pathway (red arrow; CD-SNr-SC). (B) In memory 1DR, withholding an immediate saccade after cue onset is caused by the cue-induced excitatory response of “delayed-type” SNr neurons, which leads to an enhanced inhibition of SC saccadic neurons. This is mediated by the indirect pathway (blue arrow; CD-GPe/subthalamic nucleus (STN)-SNr). (C) To initiate a delayed saccade in memory 1DR, pre-saccadic inhibition of “delayed-type” SNr neurons causes a disinhibition of SC saccadic neurons. This is mediated by the direct pathway (orange arrow). “Immediate-type” and “delayed-type” SNr neurons receive the direct pathway inputs from different populations of CD neurons (see “Discussion” Section).
Paper: To Wait or Not to Wait—Separate Mechanisms in the Oculomotor Circuit of Basal Ganglia. Masaharu Yasuda, et al. Front Neuroanat. 2017;11:35. PMC5387073, F10
Pathway figure: Hypothetical scheme showing separate circuits in basal ganglia (BG) that control saccades in different contexts
